A compound

[Reactions]
- this compound + H2O <=> L-Alanyl-D-glutamate + L-Lysine (R11190, EC 3.4.14.13)

The compound described above: L-Alanyl-gamma-D-glutamyl-L-lysine
KEGG compound C21160
Also called: L-Ala-gamma-D-Glu-L-Lys
